Pathway figure: Different Roles of Resident and Non-resident Macrophages in Cardiac Fibrosis
Paper: Different Roles of Resident and Non-resident Macrophages in Cardiac Fibrosis. Siyuan Hu, et al. Front Cardiovasc Med. 2022;9:818188. PMC8940216, F5
Automatic matches of the figure's words to Homo sapiens gene names (unchecked): MYD88, IL1B, TNF, CCR2

Caption: The mechanism of cardiac resident and non-resident macrophages in regulating cardiac fibrosis. When the heart is damaged or cardiomyocytes die, large amounts of DAMPs are released from the nucleus. They combine with PRRs on the cell membrane to activate the MyD88/NF-κB signaling pathway and produce a large number of inflammatory factors and chemokines. Among them, MCP-1 will bind to the monocyte membrane receptor CCR2, so that it will be infiltrated into the heart and become non-resident macrophages. At this time, on the one hand, cardiac resident macrophages are replaced by cardiac non-resident macrophages, on the other hand, cardiac fibroblasts are activated by it to transform into myofibroblasts, and then a large number of collagen fibers are produced, which leads to the heart fibrosis.
